Automatic matches of the figure's words to Homo sapiens gene names (unchecked): WAS, GATA2, RTEL1, IRF8, IL2RG, ADA, RAB27A, FHL2, LYST, PRF1

Caption: Functional and cell number defects in NK cells caused by different PIDs. Different check points of cytotoxicity may be affected in some diseases, such as FHL2, FHL4, CHS, and GS2. Other diseases may affect the proper functioning of a signaling pathway (APDS, APDS-2, IMD20) or the correct assembly of the cytoskeleton (WAS). Diseases with cell number defects in NK cells, such as CNKD1, IMD54, DKCB, IMD55, IMD32A-32B, X-CGD, and ADA-SCID
Paper: Treating primary immunodeficiencies with defects in NK cells: from stem cell therapy to gene editing. C. Eguizabal, et al. Stem Cell Res Ther. 2020;11:453. PMC7590703, F1
Pathway figure: Functional and cell number defects in NK cells caused by different PIDs
